# F13B
Organism: Homo sapiens
Identifier: P05160
Protein name: Coagulation factor XIII B chain

Regulation collected from pathway and interaction resources:
- Signalling regulators without a cited paper, each activates F13B: F2 [Wang]
- Binding partners, no direction known: F13A1 [BioGRID, HINT, HPRD, Wang; PMID 8905624, 2491853]

Intercellular roles and location: ecm, ecm regulator, extracellular, secreted